santalene biosynthesis I

Source: MetaCyc pathway diagram

Identifier: PWY-6254

Processes:
1. (2Z,6Z)-farnesyl diphosphate => (-)-β-santalene + diphosphate
2. (2Z,6Z)-farnesyl diphosphate => diphosphate + (+)-α-santalene
   catalysed by: santalene and bergamontene synthase
